phylloquinone omega-hydroxylase
Rhea reaction RHEA:41520

Enzyme classification: EC 1.14.14.78, phylloquinone omega-hydroxylase
Equation: menaquinone-4 + reduced [NADPH--hemoprotein reductase] + O2 = omega-hydroxymenaquinone-4 + oxidized [NADPH--hemoprotein reductase] + H2O + H(+)
Participants:
- menaquinone-4: CHEBI:78277; formula C31H40O2, charge 0; SMILES CC(C)=CCC/C(C)=C/CC/C(C)=C/CC/C(C)=C/CC1=C(C)C(=O)c2ccccc2C1=O
- reduced [NADPH--hemoprotein reductase]: GENERIC:11964; reactive part FMNH2 (CHEBI:57618)
- O2 [dioxygen]: CHEBI:15379; formula O2, charge 0; SMILES O=O
- omega-hydroxymenaquinone-4 [ω-hydroxymenaquinone-4]: CHEBI:78278; formula C31H40O3, charge 0; SMILES CC1=C(C/C=C(\C)CC/C=C(\C)CC/C=C(\C)CC/C=C(\C)CO)C(=O)c2ccccc2C1=O
- oxidized [NADPH--hemoprotein reductase]: GENERIC:11965; reactive part FMN (CHEBI:58210)
- H2O [water]: CHEBI:15377; formula H2O, charge 0; SMILES O
- H(+) [hydron]: CHEBI:15378; formula H, charge 1; SMILES [H+]
Reaction SMILES (left to right): CC(C)=CCC/C(C)=C/CC/C(C)=C/CC/C(C)=C/C/C1=C(\C)C(=O)C2=CC=CC=C2C1=O.CC1=C(C)C=C2C(=C1)NC1=C(NC(=O)NC1=O)N2C[C@H](O)[C@H](O)[C@H](O)COP(=O)([O-])[O-].O=O>>C/C1=C(\C/C=C(\C)CC/C=C(\C)CC/C=C(\C)CC/C=C(\C)CO)C(=O)C2=CC=CC=C2C1=O.CC1=C(C)C=C2C(=C1)/N=C1/C(=O)[N-]C(=O)N=C1N2C[C@H](O)[C@H](O)[C@H](O)COP(=O)([O-])[O-].[H]O[H].[H+]
Status: approved, chemically balanced.

Enzymes curated in Swiss-Prot (2 proteins, 1 organisms):
- Homo sapiens (Human): CYP4F2, Cytochrome P450 4F2 (P78329; physiological direction left-to-right; experimental; PMID:24138531); CYP4F11, Cytochrome P450 4F11 (Q9HBI6; physiological direction left-to-right; experimental; PMID:24138531)

Literature: PMID:24138531
